Organism: Corynebacterium aurimucosum ATCC 700975
Source: RegPrecise 3
Regulator type: Transcription factor
Size: 3 genes in 1 operons
Method: comparative genomics reconstruction; positions are relative to the first gene's start codon

Regulated operons:
Operon lp_2742-lp_2743-lp_2744
  Site: TATGGTTAGCTACATGAGTAACCAACCAGC at -42 (score 6.5)
  lp_2742 (cauri_2429): Transcriptional regulator, GntR family
  lp_2743 (cauri_2428): ABC-type multidrug transport system, ATPase component
  lp_2744 (cauri_2427): ABC-type multidrug transport system, permease component

Regulon: Cg3261 regulon
Biological process: Multidrug resistance; Multidrug efflux
Regulator family: GntR/Others
Regulator locus tag: cauri_2429
Regulog: Cg3261 - Corynebacteriaceae
